Pathway figure: Downregulated PPARG signaling in psoriasis
Paper: The Model of PPARγ-Downregulated Signaling in Psoriasis. Vladimir Sobolev, et al. PPAR Res. 2020;2020:6529057. PMC7568796, F4
Candidate Homo sapiens genes, from OCR of the figure and alias matching: CXCL1, CXCL2, CXCL10, CXCL9, CXCL6, CXCL11, CXCL5, CXCL14, CXCL3, CXCL8, PF4, PPBP, CXCL12, CXCL13, MTOR

Caption: Model of downregulated PPARγ signaling in psoriasis. PPARγ which expression is downregulated in psoriasis is colored blue. Regulators that may inhibit the expression of PPARγ (data based on PPI and pathway functional analysis) are colored in violet. Targets which may be overexpressed in psoriasis due to the decrease of the negative impact of PPARγ are colored in bright red. FOXP3, STAT3, IL17A, RORC, and FOSL1 are highlighted according to own experiments (read section “Preliminary analysis of PPARγ signaling in human psoriatic skin”). Downexpressed genes (PPARγ and FOXP3) are highlighted in blue, and overexpressed genes are highlighted in red.
